STK36: pathway-derived functional interactions
Reactome functional interaction network. Organism: Homo sapiens.

STK36 acts on [activation] GLI1, GLI2, SUFU.
STK36 is functionally linked, without direction, to [same reaction] ARRB2, SMO.